Curated chemical-gene interactions, Comparative Toxicogenomics Database
Organism: Homo sapiens

The compound affects the localization of protein mutant form:
- CFTR (PMID 18230692)

The compound results in increased activity of protein:
- CFTR (PMID 14761197)

The compound results in increased activity of protein mutant form:
- CFTR (PMID 14761197)

The compound results in decreased activity of protein:
- TRPM5 (PMID 18297105)

Interactions in context:
- the compound inhibits the reaction [CFTR protein mutant form inhibits the reaction [[Colforsin co-treated with Genistein] results in increased transport of Iodides]] (PMID 18230692)
- [the compound results in increased activity of CFTR protein] which results in increased expression of Iodides (PMID 18297105)
- benzyloxycarbonylleucyl-leucyl-leucine aldehyde promotes the reaction [the compound inhibits the reaction [CFTR protein mutant form inhibits the reaction [[Colforsin co-treated with Genistein] results in increased transport of Iodides]]] (PMID 18230692)
- Brefeldin A inhibits the reaction [the compound inhibits the reaction [CFTR protein mutant form inhibits the reaction [[Colforsin co-treated with Genistein] results in increased transport of Iodides]]] (PMID 18230692)
- Brefeldin A inhibits the reaction [the compound results in increased activity of CFTR protein mutant form] (PMID 18230692)
- geldanamycin promotes the reaction [the compound inhibits the reaction [CFTR protein mutant form inhibits the reaction [[Colforsin co-treated with Genistein] results in increased transport of Iodides]]] (PMID 18230692)
- Thapsigargin promotes the reaction [the compound inhibits the reaction [CFTR protein mutant form inhibits the reaction [[Colforsin co-treated with Genistein] results in increased transport of Iodides]]] (PMID 18230692)
- Thapsigargin promotes the reaction [the compound results in increased activity of CFTR protein mutant form] (PMID 18230692)

Effects on cell and tissue processes:
- [the compound results in decreased activity of TRPM4 protein] which affects channel activity, in HEK293 Cells (PMID 18297105)

Compound: 5-butyl-7-chloro-6-hydroxybenzo(c)quinolizinium (MeSH C483198)
